Atf4: innate immunity interactions
Curated in InnateDB. Organism: Mus musculus.

- Atf4 interacts with Ercc8 (physical association). pull down, PMID 20211142
- Atf4 interacts with Ighg1 (physical association; Ighg1 dna). electrophoretic mobility supershift assay, prostate cancer cell line, PMID 11466373